# hsa-miR-4701-3p

Organism: Homo sapiens
Source: miRTarBase
Content: experimentally tested microRNA to target interactions; genes are those of the organism named

Weak evidence from HITS-CLIP, PMID 19536157 (3):
NRF1 STON2 USF3

Weak evidence from HITS-CLIP, PMID 23313552 (14):
ATL2 TMEM184C LAX1 RETREG2 TUFT1 AGMAT FAM151B DAND5 CDC73 ANP32B HPSE MCF2L2 C3orf70 EXOSC2

Weak evidence from HITS-CLIP, PMID 23706177 (9):
A1BG CA6 MED28 PARD6B PRRG4 PSMD9 SLC33A1 TIMM10B XIAP

Weak evidence from HITS-CLIP, PMID 23824327 (25):
- ACAP2 (ArfGAP with coiled-coil, ankyrin repeat and PH domains 2)
- ARK2C (arkadia (RNF111) C-terminal like ring finger ubiquitin ligase 2C)
- ATP5MC3 (ATP synthase membrane subunit c locus 3)
- CCNG1 (cyclin G1)
- CCT4 (chaperonin containing TCP1 subunit 4)
- CDC14B (cell division cycle 14B)
- COX18 (cytochrome c oxidase assembly factor COX18)
- CRKL (CRK like proto-oncogene, adaptor protein)
- DSN1 (DSN1 component of MIS12 kinetochore complex)
- EHD4 (EH domain containing 4)
- KIT (KIT proto-oncogene, receptor tyrosine kinase)
- MELK (maternal embryonic leucine zipper kinase)
- MSH5 (mutS homolog 5)
- NDUFB5 (NADH:ubiquinone oxidoreductase subunit B5)
- OSBPL10 (oxysterol binding protein like 10)
- RNASEH2B (ribonuclease H2 subunit B)
- RPL18A (ribosomal protein L18a)
- SERPINH1 (serpin family H member 1)
- SNRPD1 (small nuclear ribonucleoprotein D1 polypeptide)
- TBC1D24 (TBC1 domain family member 24)
- TBCK (TBC1 domain containing kinase)
- TENT4B (terminal nucleotidyltransferase 4B)
- TMEM65 (transmembrane protein 65)
- USP1 (ubiquitin specific peptidase 1)
- ZNF107 (zinc finger protein 107)

Weak evidence from HITS-CLIP, PMID 24906430 (3):
ANGPT4 SPRYD4 TANGO2

Weak evidence from HITS-CLIP, PMID 27418678 (4):
- LETM1 (leucine zipper and EF-hand containing transmembrane protein 1)
- SSBP2 (single stranded DNA binding protein 2)
- TRMT2B (tRNA methyltransferase 2B)
- ZNF417 (zinc finger protein 417)

Weak evidence from HITS-CLIP, PMID 28735896 (1):
MET

Weak evidence from PAR-CLIP, HITS-CLIP, PMID 21572407 (1):
ULK1

Weak evidence from PAR-CLIP, PMID 20371350 (4):
CDC50B, DCAF7, SLC25A44, TNFRSF10A

Weak evidence from PAR-CLIP, PMID 21572407 (13):
- GABPB1 (GA binding protein transcription factor subunit beta 1)
- LYRM4 (LYR motif containing 4)
- PTK6 (protein tyrosine kinase 6)
- RAB3D (RAB3D, member RAS oncogene family)
- RPL32 (ribosomal protein L32)
- SACK1F (scaffolding CK1 anchoring protein F)
- SERPING1 (serpin family G member 1)
- SESN2 (sestrin 2)
- SLC71A3P (solute carrier family 71 member 3, pseudogene)
- SMARCA5 (SNF2 related chromatin remodeling ATPase 5)
- YARS1 (tyrosyl-tRNA synthetase 1)
- ZNF695 (zinc finger protein 695)
- ZNF766 (zinc finger protein 766)

Weak evidence from PAR-CLIP, PMID 22012620 (1):
ATP6V1C1

Weak evidence from PAR-CLIP, PMID 22100165 (1):
TMPRSS4

Weak evidence from PAR-CLIP, PMID 22291592 (2):
- GJA5 (gap junction protein alpha 5)
- TXNDC16 (thioredoxin domain containing 16)

Weak evidence from PAR-CLIP, PMID 23446348 (11):
TFPI, DMKN, NACC2, HDGF, CNTN4, H2AC20, DIABLO, CERS2, KCNMB1, CLEC4E, SGMS2

Weak evidence from PAR-CLIP, PMID 23592263 (14):
ARMCX6, CYP11A1, FLVCR1, MRPS17, PLIN3, POLR1F, PPP2R5E, PRRT2, SAA1, SETD1B, TAOK1, VMA22, XRCC3, ZNF28

Weak evidence from PAR-CLIP, PMID 24398324 (4):
GIGYF1, USP14, EEF2, PTGR3

Weak evidence from PAR-CLIP, PMID 26701625 (17):
- DUS2 (dihydrouridine synthase 2)
- PTMA (prothymosin alpha)
- HS6ST1 (heparan sulfate 6-O-sulfotransferase 1)
- MON2 (MON2 regulator of endosome-to-Golgi trafficking)
- RNF187 (ring finger protein 187)
- AMD1 (adenosylmethionine decarboxylase 1)
- SF1 (splicing factor 1)
- ATG9A (autophagy related 9A)
- RNPS1 (RNA binding protein with serine rich domain 1)
- N4BP1 (NEDD4 binding protein 1)
- MTX3 (metaxin 3)
- RNF40 (ring finger protein 40)
- SIRPA (signal regulatory protein alpha)
- PTPN9 (protein tyrosine phosphatase non-receptor type 9)
- UNC5B (unc-5 netrin receptor B)
- FOSL1 (FOS like 1, AP-1 transcription factor subunit)
- NTSR1 (neurotensin receptor 1)

Weak evidence from PAR-CLIP, PMID 27292025 (36):
SOCS5, IL17RB, EXPH5, MYDGF, ZNF555, ZNF747, NR2F6, FCRL2, ZNF641, SASH1, MBD3, VDR, HARBI1, KCNIP3, VPS53, STEAP2, GAN, RILPL1, GNL3L, ZNF716, ALDOA, ZNF157, CCL16, SSTR2, SHOC2,
STK32A, TLCD2, RTCB, SLC30A4, PPM1K, GABPB2, IRAK2, PPIL4, OCIAD2, SALL4, COL9A2
